Selective autophagy

Organism: Homo sapiens
Source: Reactome R-HSA-9663891; GO: macroautophagy (GO:0016236)

Parent pathway: Macroautophagy
Contains the pathways:
- Lipophagy
- Pexophagy
- Aggrephagy
- Mitophagy

Autophagy can be a selective process where specific cargo (organelles/proteins) are targetted to degradation in the lysosome. In general, selective autophagy is initiated when a cellular signal tags the cargo organelle for degradation. Subsequently, cargo recognition proteins detect and recruit the organelle to interact directly or indirectly with Atg proteins forming the phagophore. The next steps involve formation of the autophagosome and fusion with the lysosome for degradation. Depending upon the organelle, different molecules are used to for the autophagy mechanism (Andling AL et al. 2017). Consequently, the different mechanisms are known by the organelle degraded such as mitophagy for mitochondia, lipophagy for lipid droplets, pexophagy for peroxisomes and aggrephagy for aggregated proteins.
References, PMID: 28399394

Genes (sub-pathways included) (70): ARL13B, ATG12, ATG5, ATG9A, ATM, CETN1, CFTR, CSNK2A1, CSNK2A2, CSNK2B, DYNC1H1, DYNC1I1, DYNC1I2, DYNC1LI1, DYNC1LI2, DYNLL1, DYNLL2, EPAS1, FUNDC1, HDAC6, HSF1, HSP90AA1, HSPA8, IFT88, MAP1LC3A, MAP1LC3B, MFN1, MFN2, MTERF3, NBR1, OPTN, PARK7, PCNT, PEX5, PGAM5, PINK1, PLIN2, PLIN3, PRKAA2, PRKAB1, PRKAB2, PRKAG1, PRKAG2, PRKAG3, PRKN, RPS27A, SQSTM1, SRC, TBK1, TOMM20, TOMM22, TOMM40, TOMM5, TOMM6, TOMM7, TOMM70, UBA52, UBB, UBC, UBE2D2, UBE2D3, UBE2L3, UBE2N, UBE2V1, ULK1, USP30, VCP, VDAC1, VDAC2, VDAC3